Biotransformation rule bt0275: 1-Chlorinated-2,2-bis-(4'-chlorophenyl)ethane derivative -> bis-(4'-Chlorophenyl)ethylene derivative (EAWAG-BBD)

Aerobic Likelihood: Likely
EAWAG-BBD Reaction(s):
- 1-Chloro-2,2-bis(4'-chlorophenyl)ethane (DDMS) (ClCC(c1ccc(Cl)cc1)c1ccc(Cl)cc1) => unsym-bis(4'-Chlorophenyl)ethylene (DDNU) (Clc1ccc(cc1)C(=C)c1ccc(Cl)cc1) + HCl; catalysed by DDMS dehydrochlorinase (EC 4.5.1.-); reference: Matsumura, F., & Benezet, H. (1978). Microbial Degradation of Insecticides. In Ttill, I. R., & Wright, S. R. L., Pesticide Microbiology (p. 640). New York: Academic Press.
- 1,1-Dichloro-2,2-bis(4'-chlorophenyl)ethane (DDD) (ClC(Cl)C(c1ccc(Cl)cc1)c1ccc(Cl)cc1) => 1-Chloro-2,2-bis(4'-chlorophenyl)ethylene (DDMU) (ClC=C(c1ccc(Cl)cc1)c1ccc(Cl)cc1) + HCl; catalysed by DDD dehydrochlorinase (EC 4.5.1.-); reference: Wedemeyer G. Appl Microbiol (1967) 15(3): 569-74.
- 1,1,1-Trichloro-2,2-bis-(4'-chlorophenyl)ethane (DDT) (Clc1ccc(cc1)C(c1ccc(Cl)cc1)C(Cl)(Cl)Cl) => 1,1-Dichloro-2,2-bis(4'-chlorophenyl)ethylene (DDE) (ClC(Cl)=C(c1ccc(Cl)cc1)c1ccc(Cl)cc1) + HCl; catalysed by DDT dehydrochlorinase (EC 4.5.1.1); reference: Hay AG, Focht DD. Appl Environ Microbiol (1998) 64(6): 2141-6.
Comments:
Acts on 1-, 1,1- or 1,1,1-chloro-2,2-bis-(4'chlorophenyl)ethane
Enzymes whose known reactions match this rule in silico (enviLink):  (EC 4.5.1.-); DDT-dehydrochlorinase (EC 4.5.1.1).